Organism: Homo sapiens

Complexes listed under this subunit:
[this subunit] x5, DIABLO [PDB; PDB:1tw6, PDB:1oxq]
[this subunit] x5 [PDB; PDB:1oy7, PDB:3f7h, PDB:3f7g, PDB:2i3i, PDB:3gta, PDB:2i3h, PDB:3gt9, PDB:3f7i]

Subunit: BIRC7